MNXR169095: reaction in the MetaNetX namespace

Reaction: a cytidine in 28S rRNA + S-adenosyl-L-methionine = a 5-methylcytidine in 28S rRNA + S-adenosyl-L-homocysteine
Not balanced or not checked.
Compounds:
- a cytidine in 28S rRNA (MNXM1090399; rheaG:11915)
- S-adenosyl-L-methionine (MNXM1363767; chebi:59789), C15H23N6O5S, charge 1, SMILES C[S+](CC[C@H]([NH3+])C(=O)[O-])C[C@H]1O[C@@H](N2C=NC3=C2N=CN=C3N)[C@H](O)[C@@H]1O
- a 5-methylcytidine in 28S rRNA (MNXM1090400; rheaG:11916)
- S-adenosyl-L-homocysteine (MNXM1102167; chebi:57856), C14H20N6O5S, charge 0, SMILES NC1=NC=NC2=C1N=CN2[C@@H]1O[C@H](CSCC[C@H]([NH3+])C(=O)[O-])[C@@H](O)[C@H]1O

The same reaction in each source database:
- Rhea 47788: a cytidine in 28S rRNA + S-adenosyl-L-methionine = a 5-methylcytidine in 28S rRNA + S-adenosyl-L-homocysteine + H(+)
